iECS88_1305: tRNA Charging
Organism: Escherichia coli S88
22 reactions and 23 genes.

1. Alanyl-tRNA synthetase, EC 6.1.1.7
   L-Alanine + ATP + TRNA(Ala) → L-Alanyl-tRNA(Ala) + AMP + Diphosphate  (cytosol)
   Genes: alaS

2. Asparaginyl-tRNA synthetase, EC 6.1.1.22
   L-Asparagine + ATP + TRNA Asn → AMP + L-Asparaginyl-tRNA(Asn) + Diphosphate  (cytosol)
   Genes: asnS

3. Arginyl-tRNA synthetase, EC 6.1.1.19
   L-Arginine + ATP + TRNA(Arg) → AMP + L-Arginyl-tRNA(Arg) + Diphosphate  (cytosol)
   Genes: argS

4. Aspartyl-tRNA synthetase, EC 6.1.1.12, 6.1.1.23
   L-Aspartate + ATP + TRNA(Asp) → AMP + L-Aspartyl-tRNA(Asp) + Diphosphate  (cytosol)
   Genes: aspS

5. Cysteinyl-tRNA synthetase, EC 6.1.1.16, 6.1.1.15
   ATP + L-Cysteine + TRNA(Cys) → AMP + L-Cysteinyl-tRNA(Cys) + Diphosphate  (cytosol)
   Genes: cysS

6. Glutaminyl-tRNA synthetase, EC 6.1.1.18
   ATP + L-Glutamine + TRNA(Gln) → AMP + L-Glutaminyl-tRNA(Gln) + Diphosphate  (cytosol)
   Genes: glnS

7. Glycyl-tRNA synthetase, EC 6.1.1.14
   ATP + Glycine + TRNA(Gly) → AMP + Glycyl-tRNA(Gly) + Diphosphate  (cytosol)
   Genes: glyS and glyQ

8. Histidyl-tRNA synthetase, EC 6.1.1.21
   ATP + L-Histidine + TRNA(His) → AMP + L-Histidyl-tRNA(His) + Diphosphate  (cytosol)
   Genes: hisS

9. Isoleucyl-tRNA synthetase, EC 6.1.1.5
   ATP + L-Isoleucine + TRNA(Ile) → AMP + L-Isoleucyl-tRNA(Ile) + Diphosphate  (cytosol)
   Genes: ileS

10. Leucyl-tRNA synthetase, EC 6.1.1.4
   ATP + L-Leucine + TRNA(Leu) → AMP + L-Leucyl-tRNA(Leu) + Diphosphate  (cytosol)
   Genes: leuS

11. Lysyl-tRNA synthetase, EC 6.1.1.6
   ATP + L-Lysine + TRNA(Lys) → AMP + L-Lysine-tRNA (Lys) + Diphosphate  (cytosol)
   Genes: lysS

12. Methionyl-tRNA synthetase, EC 6.1.1.10
   ATP + L-Methionine + TRNA(Met) → AMP + L-Methionyl-tRNA (Met) + Diphosphate  (cytosol)
   Genes: metG

13. Methionyl-tRNA formyltransferase, EC 2.1.2.9
   10-Formyltetrahydrofolate + L-Methionyl-tRNA (Met) → N-Formylmethionyl-tRNA + H+ + 5,6,7,8-Tetrahydrofolate  (cytosol)
   Genes: fmt

14. Phenylalanyl-tRNA synthetase, EC 6.1.1.20
   ATP + L-Phenylalanine + TRNA(Phe) → AMP + L-Phenylalanyl-tRNA(Phe) + Diphosphate  (cytosol)
   Genes: pheT and pheS

15. Prolyl-tRNA synthetase, EC 6.1.1.15
   ATP + L-Proline + TRNA(Pro) → AMP + Diphosphate + L-Prolyl-tRNA(Pro)  (cytosol)
   Genes: proS

16. Seryl-tRNA synthetase, EC 6.1.1.11
   ATP + L-Serine + TRNA(Ser) → AMP + Diphosphate + L-Seryl-tRNA(Ser)  (cytosol)
   Genes: serS

17. Seryl-tRNA synthetase (selenocystein), EC 6.1.1.11
   ATP + L-Serine + TRNA(SeCys) → AMP + Diphosphate + L-Seryl-tRNA(Sec)  (cytosol)
   Genes: serS

18. Selenocysteine synthase, EC 2.9.1.1
   Selenophosphate + L-Seryl-tRNA(Sec) → H+ + Phosphate + L-Selenocysteinyl-tRNA(Sec)  (cytosol)
   Genes: selA

19. Threonyl-tRNA synthetase, EC 6.1.1.3
   ATP + L-Threonine + TRNA(Thr) → AMP + Diphosphate + L-Threonyl-tRNA(Thr)  (cytosol)
   Genes: thrS

20. Tyrosyl-tRNA synthetase, EC 6.1.1.1
   ATP + TRNA(Tyr) + L-Tyrosine → AMP + Diphosphate + L-Tyrosyl-tRNA(Tyr)  (cytosol)
   Genes: tyrS

21. Tryptophanyl-tRNA synthetase, EC 6.1.1.2
   ATP + TRNA(Trp) + L-Tryptophan → AMP + Diphosphate + L-Tryptophanyl-tRNA(Trp)  (cytosol)
   Genes: trpS

22. Valyl-tRNA synthetase, EC 6.1.1.9
   ATP + TRNA(Val) + L-Valine → AMP + Diphosphate + L-Valyl-tRNA(Val)  (cytosol)
   Genes: valS